Left side:
- corticosterone: CHEBI:16827; formula C21H30O4, charge 0; SMILES C[C@]12C[C@H](O)[C@H]3[C@@H](CCC4=CC(=O)CC[C@@]43C)[C@@H]1CC[C@@H]2C(=O)CO
- NADP(+) [NADP(3−)]: CHEBI:58349; formula C21H25N7O17P3, charge -3; SMILES NC(=O)c1ccc[n+]([C@@H]2O[C@H](COP(=O)([O-])OP(=O)([O-])OC[C@H]3O[C@@H](n4cnc5c(N)ncnc54)[C@H](OP(=O)([O-])[O-])[C@@H]3O)[C@@H](O)[C@H]2O)c1
Right side:
- 11-dehydrocorticosterone: CHEBI:78600; formula C21H28O4, charge 0; SMILES C[C@]12CC(=O)[C@H]3[C@@H](CCC4=CC(=O)CC[C@@]43C)[C@@H]1CC[C@@H]2C(=O)CO
- NADPH [NADPH(4−)]: CHEBI:57783; formula C21H26N7O17P3, charge -4; SMILES NC(=O)C1=CN([C@@H]2O[C@H](COP(=O)([O-])OP(=O)([O-])OC[C@H]3O[C@@H](n4cnc5c(N)ncnc54)[C@H](OP(=O)([O-])[O-])[C@@H]3O)[C@@H](O)[C@H]2O)C=CC1
- H(+) [hydron]: CHEBI:15378; formula H, charge 1; SMILES [H+]
Reaction SMILES (left to right): [H][C@@]12CC[C@]([H])(C(=O)CO)[C@@]1(C)C[C@H](O)[C@@]1([H])[C@@]2([H])CCC2=CC(=O)CC[C@@]21C.NC(=O)C1=CC=C[N+]([C@@H]2O[C@H](COP(=O)([O-])OP(=O)([O-])OC[C@H]3O[C@@H](N4C=NC5=C4N=CN=C5N)[C@H](OP(=O)([O-])[O-])[C@@H]3O)[C@@H](O)[C@H]2O)=C1>>[H][C@@]12CC[C@]([H])(C(=O)CO)[C@@]1(C)CC(=O)[C@@]1([H])[C@@]2([H])CCC2=CC(=O)CC[C@@]21C.NC(=O)C1=CN([C@@H]2O[C@H](COP(=O)([O-])OP(=O)([O-])OC[C@H]3O[C@@H](N4C=NC5=C4N=CN=C5N)[C@H](OP(=O)([O-])[O-])[C@@H]3O)[C@@H](O)[C@H]2O)C=CC1.[H+]
Status: approved, chemically balanced.

Enzymes curated in Swiss-Prot (13 proteins, 12 organisms):
- Arabidopsis thaliana (Mouse-ear cress): HSD1, 11-beta-hydroxysteroid dehydrogenase 1A (P0DKC5; physiological direction left-to-right; experimental; PMID:17074428)
- Homo sapiens (Human): HSD11B1, 11-beta-hydroxysteroid dehydrogenase 1 (P28845; physiological direction left-to-right and right-to-left; experimental; PMID:10497248, PMID:14973125)
- Mesocricetus auratus (Golden hamster): HSD11B1, 11-beta-hydroxysteroid dehydrogenase 1 (Q6R0J2; physiological direction left-to-right and right-to-left; experimental; PMID:14973125, PMID:9632680)
- Mus musculus (Mouse): Hsd11b1, 11-beta-hydroxysteroid dehydrogenase 1 (P50172; physiological direction left-to-right and right-to-left; experimental; PMID:23415904, PMID:30902677, PMID:9405715)
- Oryctolagus cuniculus (Rabbit): HSD11B1, 11-beta-hydroxysteroid dehydrogenase 1 (Q7M3I4; physiological direction left-to-right and right-to-left; experimental; PMID:7836463)
- Pinus massoniana (Chinese red pine): 11-beta-hydroxysteroid dehydrogenase (A0A140FAN3; experimental; PMID:26897709)
- Rattus norvegicus (Rat): Hsd11b1, 11-beta-hydroxysteroid dehydrogenase 1 (P16232; physiological direction left-to-right and right-to-left; experimental; PMID:12460758, PMID:14973125, PMID:2808402, PMID:8613810)
- Sesamum indicum (Oriental sesame) (Sesamum orientale): SOP3, 11-beta-hydroxysteroid dehydrogenase B (Q8LKV5; experimental; PMID:15331088); SOP2, 11-beta-hydroxysteroid dehydrogenase A (Q93W57; experimental; PMID:11950969, PMID:15331088)
- Bos taurus (Bovine): 11-beta-hydroxysteroid dehydrogenase 1 (Q8HZJ8; physiological direction left-to-right and right-to-left; by similarity)
- Cavia porcellus (Guinea pig): HSD11B1, 11-beta-hydroxysteroid dehydrogenase 1 (Q6QLL4; physiological direction left-to-right and right-to-left; by similarity)
- Ovis aries (Sheep): HSD11B1, 11-beta-hydroxysteroid dehydrogenase 1 (P51975; physiological direction left-to-right and right-to-left; by similarity)
- Saimiri sciureus (Common squirrel monkey): HSD11B1, 11-beta-hydroxysteroid dehydrogenase 1 (Q29608; physiological direction left-to-right and right-to-left; by similarity)

Literature: PMID:10497248

These participants make up RHEA:42200: corticosterone + NADP(+) = 11-dehydrocorticosterone + NADPH + H(+)
Gene Ontology function: GO:0070524 11-beta-hydroxysteroid dehydrogenase (NADP+) activity
Cross-references: KEGG R03848
Specific form of: an 11beta-hydroxysteroid + NADP(+) = an 11-oxosteroid + NADPH + H(+) (RHEA:11388)
